# Probable enoyl-CoA hydratase 2, mitochondrial (At4g16800, UniProt F4JML5)

Organism: Arabidopsis thaliana
EC: 4.2.1.17

## Function
Straight-chain enoyl-CoA thioesters from C4 up to at least C16 are processed, although with decreasing catalytic rate

## Reactions catalysed
3-Methylglutaconyl-CoA + Water => 3-Hydroxy-3-methylglutaryl-CoA